MNXR199668: reaction in the MetaNetX namespace

Reaction: FADH2 + 3 H(+) + O2 + chloride + (+)-isomalbrancheamide B = FAD + (+)-malbrancheamide + 2 H2O
Mass and charge balanced.
EC numbers: 1.14.19

The same reaction in each source database:
- MetaCyc RXN-22945: chloride + (+)-isomalbrancheamide B + FADH2 + dioxygen => (+)-malbrancheamide + FAD + 2 H2O
